N-acetylhistidine
Mus musculus, Comparative Toxicogenomics Database, MeSH C023495

Effects on cell and tissue processes:
- [bisphenol F affects amino acid metabolic process] which results in increased abundance of N-acetylhistidine, in Liver (PMID 38685157)
- [Diquat affects amino acid metabolic process] which results in increased abundance of N-acetylhistidine, in Kidney (PMID 36851058)
